β-carotene biosynthesis

Organism: Arabidopsis thaliana
Source: AraCyc 15.0

Reactions in order:
1. all-trans-lycopene => γ-carotene (EC 5.5.1.19; RXN1F-150)
   enzyme: lycopene β cyclase, encoded by LYC (AT3G10230.1); evidence: experimental, PMID 8837512
2. γ-carotene => all-trans-β-carotene (EC 5.5.1.19; RXN1F-151)
   no enzyme is linked to this step in the database

Genes (1): LYC

Identifier: PWY-5943
Pathway class: C40 Carotenoid Biosynthesis
Evidence: experimental
References: PMID 8837512

Summary:
General information: 

Carotenoids with cyclic ends are integral constituents of plants, algae and cyanobacteria photosynthetic reaction centers. Animals, including humans, cannot synthesize carotenoids, although they are an essential source of retinoids and vitamin A. These isoprenoids pigments are lipid-soluble and are involved in a variety of functions including: protection against photooxidative stress through energy-dissipation of excess light absorbed by the antenna pigments; light-harvest for photosynthesis; the prominent lutein, as well as zeaxanthin, are involved in the reduction of cataract and macular degeneration; others are exploited as coloring agents in flowers and fruits to attract pollinators (and in industry as food colorant) and agents of seed dispersal; finally they are precursors for the plant growth hormone abscisic acid and vitamin A (for a succinct review of the applications of carotenoids, see [PMID 15012246]).

Carotenoids are C40 isoprenoids which consist of eight isoprene units and can be divided in two major groups: carotene and xanthophylls. Carotenes are linear or cyclized hydrocarbons such as lycopene, α-carotene and β-carotene. Xanthophylls are oxygenated derivatives (epoxy, keto or hydroxyl groups) of carotenes; for example: lutein, zeaxanthin. The carotenoid composition varies from species to species; the concentration and composition of xanthophylls are affected by light intensity and the accumulation of specific carotenoids in fruit and flower chromoplasts is a highly, developmentally regulated process [PMID 12232210, 8485401]. Important carotenoids variations are observed during fruit ripening (for review, see [PMID 10205893]). Higher plant chloroplasts typically accumulate lutein, β-carotene, violaxanthin and neoxanthin in the thylakoid membrane-bound photosystems [PMID 1885603]. β-Carotene is generally found in the reaction center where it plays a critical photoprotective role by quenching triplet chlorophyll and singlet oxygen, and can undergo rapid degradation during photooxidation. Adjacent to the reaction centers, in the core complex proteins, β-carotene and lutein can be found [PMID 1885603, 8444169]. Finally, the surrounding antenna complexes contain xanthophylls (lutein, violaxanthin and neoxanthin) [PMID 1885603, 8444169]. In the chromoplasts of ripening fruits and flower petals, and in the chloroplasts of senescing leaves, the carotenoids are found in membranes or in oil bodies or other structures within the stroma.

This pathway: 

An important branch-point in the biosynthesis of carotenoids lies in the cyclization of the linear, pink all-trans-lycopene into carotenes with all-β-, all-ε- or mixed β and ε rings. The cyclization reactions are catalyzed by lycopene β- or ε-cyclases. These cyclases all share a conserved amino acid sequence signature and bind dinucleotides such as FAD and NADP [PMID 8837512], but otherwise share little resemblance. A single cyclization performed by a lycopene β-cyclase adds a β ring at one end, resulting in γ-carotene. A second cyclization at the other end produces all-trans-β-carotene.
